Reaction catalysed:
- L-alanine + 2-oxoglutarate = pyruvate + L-glutamate
Rhea reactions: L-alanine + 2-oxoglutarate = pyruvate + L-glutamate (RHEA:19453)
Cofactors recorded on its proteins: pyridoxal 5'-phosphate (27)
Pathways recorded on its proteins:
- Amino-acid degradation; L-alanine degradation via transaminase pathway; pyruvate from L-alanine (19)
- Photosynthesis; C4 acid pathway (6)
- Amino-acid biosynthesis; L-alanine biosynthesis (5)
- Amino-acid biosynthesis; glycine biosynthesis; glycine from glyoxylate (1)

Swiss-Prot proteins (27 in 21 organisms):
- Arabidopsis thaliana (Mouse-ear cress): ALAAT1 (F4I7I0), ALAAT2 (Q9LDV4), GGAT1 (Q9LR30), GGAT2 (Q9S7E9)
- Bos taurus (Bovine): GPT (A4IFH5)
- Danio rerio (Zebrafish) (Brachydanio rerio): gpt (Q6NYL5)
- Dictyostelium discoideum (Social amoeba): gpt (Q54MJ7)
- Escherichia coli (strain K12): alaA (P0A959), alaC (P77434)
- Escherichia coli O6:H1 (strain CFT073 / ATCC 700928 / UPEC): alaA (P0A960)
- Haemophilus influenzae (strain ATCC 51907 / DSM 11121 / KW20 / Rd): alaA (P71348)
- Homo sapiens (Human): GPT (P24298), GPT2 (Q8TD30)
- Hordeum vulgare (Barley): P52894
- Mus musculus (Mouse): Gpt (Q8QZR5), Gpt2 (Q8BGT5)
- Mycobacterium bovis (strain ATCC BAA-935 / AF2122/97): aspC (P63499)
- Mycobacterium tuberculosis (strain ATCC 25618 / H37Rv): aspC (P9WQ91)
- Mycobacterium tuberculosis (strain CDC 1551 / Oshkosh): aspC (P9WQ90)
- Panicum miliaceum (Proso millet) (Broomcorn millet): P34106
- Rattus norvegicus (Rat): Gpt (P25409)
- Saccharomyces cerevisiae (strain ATCC 204508 / S288c) (Baker's yeast): ALT1 (P52893)
- Schizosaccharomyces pombe (strain 972 / ATCC 24843) (Fission yeast): alt1 (Q10334)
- Shigella flexneri: alaA (P0A961)
- Sus scrofa (Pig): GPT (P13191)
- Xenopus laevis (African clawed frog): gpt2 (Q6GM82)
- Xenopus tropicalis (Western clawed frog) (Silurana tropicalis): gpt2 (Q28DB5)

This is EC 2.6.1.2, alanine transaminase.
Other names: alanine aminotransferase; glutamic--alanine transaminase; glutamic--pyruvic transaminase
Class: Transferases (EC 2.-.-.-) > Transferring nitrogenous groups (EC 2.6.-.-) > Transaminases (EC 2.6.1.-)
Comments:
- 2-aminobutanoate acts slowly instead of alanine.
